Organism: Mus musculus
Source: PhosphoSitePlus kinase-substrate dataset
Notation: residue and position, then seven residues on each side, with modifiable residues in lower case

Substrates (33):
- Tom1l1 (target of myb1-like 1 (chicken)): Y441 DLQPPNyyEVMEFDP (in vivo); Y440 GDLQPPNyyEVMEFD (in vivo); Y457 APTTEAVyEEIDGYH (in vivo); Y392 NLASSHTyDNFHSNS (in vivo)
- Was (Wiskott-Aldrich syndrome): Y293 AETsKLIyDFIEDQG in PBD (in vivo and in vitro)
- Kirrel1 (kirre like nephrin family adhesion molecule 1): Y716 DTTSQLSyENyEKFN (in vitro); Y638 kDPTNGyyNVRAHED (in vitro); Y719 SQLSyENyEKFNSHP (in vitro); Y637 MkDPTNGyyNVRAHE (in vitro); Y719 SQLSyENyEKFNSHP (in vivo, human kinase); Y716 DTTSQLSyENyEKFN (in vivo, human kinase); Y638 kDPTNGyyNVRAHED (in vivo and in vitro, human kinase); Y637 MkDPTNGyyNVRAHE (in vivo and in vitro, human kinase)
- Havcr1 (hepatitis A virus cellular receptor 1): Y299 SRAEDNIyIVEDRP_ (in vivo)
- Stk11 (serine/threonine kinase 11): Y365 DIEDGIIytQDFTVP (in vivo and in vitro, human kinase); Y261 PFEGDNIyKLFENIG in Pkinase (in vivo and in vitro, human kinase); Y166 QLIDGLEyLHSQGIV in Pkinase (in vitro, human kinase); Y156 PVCQAHGyFRQLIDG in Pkinase (in vitro, human kinase); Y60 DLLGEGSyGKVKEVL in Pkinase (in vitro, human kinase)
- Nyap2 (neuronal tyrosine-phophorylated phosphoinositide 3-kinase adaptor 2): Y300 DDQSEAVyEEMKYPI in NYAP_N (in vivo); Y277 PEEEEPVyIEMVGNI in NYAP_N (in vivo)
- Cyth2 (cytohesin 2): Y381 AVSVDPFyEMLAARK (in vivo)
- Dab1 (disabled 1): Y200 VEDPVyQyIVFEAGH (in vivo, human kinase); Y185 KQCEQAVyQTILEED (in vivo, human kinase); Y198 EDVEDPVyQyIVFEA (in vivo, human kinase); Y232 SQKKEGVyDVPKSQP (in vivo, human kinase)
- Dbnl (drebrin-like): Y340 QTEEEPTyEVPPEQD (in vivo, human kinase); Y350 PPEQDTLyEEPPLVQ (in vivo, human kinase)
- Nfe2l2 (nuclear factor, erythroid derived 2, like 2): Y568 RDEDGKPySPSEYSL (in vivo)
- Skap2 (src family associated phosphoprotein 2): Y260 QPIDDEIyEELPEEE (in vivo and in vitro, human kinase)
- Grin2b (glutamate receptor, ionotropic, NMDA2B (epsilon 2)): Y1472 GSSNGHVyEKLSSIE in NMDAR2_C (in vivo); Y1252 CKKAGNLyDIsEDNs in NMDAR2_C (in vivo); Y1336 RFMDGsPyAHMFEMP in NMDAR2_C (in vivo); Y1070 IsTHtVTyGNIEGNA in NMDAR2_C (in vitro, human kinase)
- Gucy1b1 (guanylate cyclase 1, soluble, beta 1): Y192 ESKEEDFyEDLDRFE (in vivo, human kinase)
- Nphs1 (nephrosis 1, nephrin): Y1191 MAFPGHLyDEVERVY (in vivo and in vitro, human kinase); Y1208 PGVWGPLyDEVQMDP (in vivo and in vitro, human kinase)
- Dlc1 (deleted in liver cancer 1): Y702 SAEDNVNyEGQSAYD in RhoGAP (in vitro, human kinase); Y452 NVPGSILySSSGELA (in vitro, human kinase)
- Ido1 (indoleamine 2,3-dioxygenase 1): Y253 KLPEGLLyEGVWDTP in IDO (in vivo)
- Cd3e (CD3 antigen, epsilon polypeptide): Y170 PPVPNPDyEPIRKGQ in ITAM (in vivo); Y181 RKGQRDLySGLNQRA in ITAM (in vivo)
- Gprc5b (G protein-coupled receptor, family C, group 5, member B): Y307 LQENPPNyFDTSQPR (in vivo and in vitro); Y330 EMHLPRAyMENkAFs (in vivo and in vitro); Y383 APFRsNVyQPtEMAV (in vivo and in vitro)
- Apbb1ip (amyloid beta precursor protein binding family B member 1 interacting protein): Y267 FLEKEERyAVFKNPQ (in vitro); Y427 AKYGKTLyDNYQRAV (in vitro)
- Ctnnb1 (catenin beta 1): Y142 AVVNLINyQDDAELA (in vitro); Y142 AVVNLINyQDDAELA (in vivo, human kinase)
- Aatk (apoptosis-associated tyrosine kinase): Y46 AQTGPDVyVLPLTEV (in vivo and in vitro, human kinase); Y25 ENAEGDEyVADFSEQ (in vivo and in vitro, human kinase)
- Prkcd (protein kinase C, delta): Y311 TTEsVGIyQGFEKKP (in vivo and in vitro); Y332 ILDNNGTyGKIWEGS (in vitro)
- Cd79b (CD79B antigen): Y195 GMEEDHTyEGLNIDQ in ITAM (in vitro, human kinase)
- Israa (immune system associated SCR family kinase partner): Y102 PSQLVPEyTEVTSLQ (in vitro)
- Nox4 (NADPH oxidase 4): Y566 LSNRNNSyGTkFEYN (in vivo)
- Ifitm3 (interferon induced transmembrane protein 3): Y27 yERIkEEyEVAEMGA (in vivo, human kinase); Y20 SGGQPPNyERIkEEy (in vivo, human kinase)
- Ctnnd1 (catenin delta 1): Y228 yPGGsDNyGsLsRVT (in vitro, human kinase); Y112 PGQIVETyTEEDPEG (in vitro, human kinase); Y96 QDHNHLLystIPRMQ (in vitro, human kinase)
- Dlg2 (discs large MAGUK scaffold protein 2): Y348 tRPPEPVystVNKLC (in vitro)
- Cdk5 (cyclin dependent kinase 5): Y15 EkIGEGtyGtVFKAK in Pkinase (in vivo)
- Ctla4 (cytotoxic T-lymphocyte-associated protein 4): Y201 SPLTTGVyVKMPPTE (in vivo); Y218 CEKQFQPyFIPIN__ (in vivo)
- Cd79a (CD79A antigen (immunoglobulin-associated alpha)): Y182 DyEDENLyEGLNLDD in ITAM (in vitro, human kinase)
- Cyth1 (cytohesin 1): Y382 AISRDPFyEMLAARK (in vivo, human kinase)
- Gabrg2 (gamma-aminobutyric acid type A receptor, subunit gamma 2): Y413 ERDEEyGyECLDGKD in Neur_chan_memb (in vivo); Y413 ERDEEyGyECLDGKD in Neur_chan_memb (in vitro, human kinase); Y411 LQERDEEyGyECLDG in Neur_chan_memb (in vitro, human kinase)

Kinase: Fyn (Fyn proto-oncogene, Src family tyrosine kinase)
